Pectin degradation in Escherichia coli O17:K52:H18 (strain UMN026 / ExPEC)

Class: Glycan metabolism

Sub-pathway: 2-dehydro-3-deoxy-D-gluconate from pectin
Step 4 of 5: 4-deoxy-L-threo-5-hexosulose-uronate ketol-isomerase, gene kduI (ECUMN_3171), UniProt B7N775, EC 5.3.1.17
  5-dehydro-4-deoxy-D-glucuronate = 3-deoxy-D-glycero-2,5-hexodiulosonate [RHEA:23896]
  Cofactors: Zn(2+)
  Evidence for the pathway: by sequence model
